MNXR179764: dihydroflavonol 4-reductase (dihydrokaempferol 4-reductase) (DFR)

Reaction: Leucodelphinidin + NADP(+) = (2R,3R)-dihydromyricetin + NADPH
Not balanced or not checked.
EC numbers: 1.1.1.219 (dihydroflavanol 4-reductase)

The same reaction in each source database:
- ModelSEED rxn31373 (dihydroflavonol 4-reductase (dihydrokaempferol 4-reductase) (DFR); R_R05038_c): NADPH + H+ + Ampelopsin = NADP + Leucodelphinidin
